Autophagy-mediated ferroptosis
The inducible role of autophagy in cell death: emerging evidence and future perspectives. Xiangliang Huang, et al. Cell Commun Signal. 2025;23(NA). PMC11948861, F3

Autophagy-mediated ferroptosis. A Activated AMPK phosphorylates the autophagy machinery component Beclin1, and Beclin1 directly binds to SLC7A11, which leads to the inhibition of Xc− system activity and mediates ferroptosis. B Autophagy mediates ferroptosis via the selective degradation of essential proteins. (1) Ferritinophagy is a term that describes the selective degradation of ferritin, and NCOA4 is considered the cargo receptor. Various autophagy-related proteins are involved in the activation of ferritinophagy. (2) Selective degradation of GPX4 via macroautophagy: TAX1BP1 serves as the cargo receptor, and the AMPK/mTOR signaling pathway regulates this process. Moreover, CMA can mediate the selective degradation of GPX4. CKB, WBP2 and HSPA5 inhibit the recognition of GPX4 by HSC70, which prevents ferroptosis; instead, Lgmn strengthens the interaction between HSC70 and GPX and between LAMP2A and GPX, hence promoting ferroptosis. (3) Clockphagy is a term that describes the selective degradation of ARNTL, and p62 is the cargo receptor. Clockphagy reduces HIF1A (a ferroptosis suppressor), leading to ferroptosis. (4) Selective degradation of other antiferroptotic proteins such as SLC40A1 (p62 serves as the cargo receptor), CDH2 (HPCAL1 serves as the cargo receptor), and DHFR (the relevant cargo receptor has not yet been identified). C Autophagy promotes ferroptosis by selectively targeting mitochondria (mitophagy) or lipid droplet degradation (lipophagy), and FUNDC or RAB7A is considered to be the cargo receptor, respectively. The abovementioned mechanisms are shared in different cell or animal models. This figure created in BioRender. Huang, X. (2025) https://BioRender.com/p09w858

Possible Homo sapiens genes, matched automatically to the figure's text: SLC7A11, ATG5, ATG16L1, NCOA4, ATG9A, ATG7, TFEB, MTOR, GPX4, TAX1BP1, LGMN, CKB, WBP2, ATF4, MARCHF6, HIF1A, SLC40A1, HPCAL1, CDH2, DHFR
